Chorismate biosynthesis in Rippkaea orientalis (strain PCC 8801 / RF-1) (Cyanothece sp. (strain PCC 8801))

Class: Metabolic intermediate biosynthesis

Sub-pathway: chorismate from D-erythrose 4-phosphate and phosphoenolpyruvate
Step 2 of 7: 3-dehydroquinate synthase, gene aroB (PCC8801_4183), UniProt B7K660, EC 4.2.3.4
  7-phospho-2-dehydro-3-deoxy-D-arabino-heptonate = 3-dehydroquinate + phosphate [RHEA:21968]
  Cofactors: Co(2+), Zn(2+), NAD(+)
  Location: Cytoplasm
  Evidence for the pathway: by sequence model
Step 5 of 7: Shikimate kinase, gene aroK (PCC8801_0952), UniProt B7JZT6, EC 2.7.1.71
  shikimate + ATP = 3-phosphoshikimate + ADP + H(+) [RHEA:13121]
  Cofactors: Mg(2+)
  Location: Cytoplasm
  Function: Catalyzes the specific phosphorylation of the 3-hydroxyl group of shikimic acid using ATP as a cosubstrate.
  Evidence for the pathway: by sequence model
Step 7 of 7: Chorismate synthase, gene aroC (PCC8801_1637), UniProt B7JVZ9, EC 4.2.3.5
  5-O-(1-carboxyvinyl)-3-phosphoshikimate = chorismate + phosphate [RHEA:21020]
  Cofactors: FMNH2
  Function: Catalyzes the anti-1,4-elimination of the C-3 phosphate and the C-6 proR hydrogen from 5-enolpyruvylshikimate-3-phosphate (EPSP) to yield chorismate, which is the branch point compound that serves as the starting substrate for the three terminal pathways of aromatic amino acid biosynthesis. This reaction introduces a second double bond into the aromatic ring system.
  Evidence for the pathway: by sequence model
